Pathway figure: Model illustrating the initiation and amplification of antiviral RNA interference in virus-infected plant cells
Paper: Antiviral RNA interference in plants: Increasing complexity and integration with other biological processes. Fangfang Li, et al. Plant Commun. 2025 Oct 13;6(10). PMC12546453, F1
Text mining of the figure suggests these Homo sapiens genes: AGO4, DRD1, RDM1, AGO1

Caption: A model illustrating the initiation and amplification of antiviral RNA interference in virus-infected plant cells.In virus-infected plant cells, viral dsDNA molecules—either from dsDNA viruses or generated during the rolling-circle replication of ssDNA viruses—serve as templates for Pol IV and RDR2 to generate 24-nt viral dsRNAs. RNA virus genomes and their replication intermediates also form dsRNAs. These dsRNAs are recognized and cleaved by RNase III family DCL enzymes (DCL4 and DCL2) into 21- to 22-nt vsiRNAs. From these vsiRNA duplexes, one strand, the guide strand, is loaded into the core AGO component of RISC, which is then activated to target complementary viral RNAs for degradation. This pathway constitutes the PTGS branch of RNA interference (RNAi). Endogenous RDRs, assisted by SGS3, use aberrant viral ssRNAs—products of initial RISC cleavage—as templates to synthesize additional dsRNAs. Processing of these dsRNAs by DCLs generates a pool of secondary vsiRNAs, thereby amplifying the antiviral RNAi response and forming a positive feedback loop. A subset of 24-nt vsiRNAs, generated mainly by DCL3, is incorporated into AGO4 and guides DNA methylation of viral genomes through the RdDM pathway, establishing the TGS branch of RNAi. AGO, Argonaute; DCL, Dicer-like protein; dsRNA, double-stranded RNA; dsDNA, double-stranded DNA; Pol IV, RNA polymerase IV; PTGS, post-transcriptional gene silencing; RDR, RNA-dependent RNA polymerase; RISC, RNA-induced silencing complex; RdDM, RNA-directed DNA methylation; SGS3, Suppressor of gene silencing 3; ssDNA, single-stranded DNA; ssRNA, single-stranded RNA; TGS, transcriptional gene silencing; vsiRNA, virus-derived small interfering RNA
